Candidate Homo sapiens genes, from OCR of the figure and alias matching: IRS1, JAK1, PTEN, RAD51, PDK1, CENPO, TSC2, TSC1, MDM2, BAD, CDK2

Caption: PI3K/Akt/mTOR signaling and its interaction with PTEN. The PI3K pathway regulates diverse cellular processes, including protein synthesis, cell survival, proliferation, glucose metabolism, apoptosis, DNA repair, and genome stability. Akt-mediated phosphorylation inhibits the activity of the TSC1-TSC2 complex, also known as hamartin-tuberin. This is a critical step for the negative regulation of mTORC1, whose activity controls anabolic processes. Another important downregulation of Akt phosphorylation is towards BAD, while MDM2 activity is enhanced, promoting the degradation of the tumor-suppressor p53, which also plays a part in the P300-mediated cell apoptosis. Cell cycle regulation occurs by means of cyclins A and D stimulation and GSK3 inhibition. The latter event is also responsible for increased glucose metabolism. PTEN is intimately involved in the regulation of these mechanisms through its substrate PIP3. Of note, the activity of PTEN in the cell nucleus that leads to cell survival control is related to the upregulation of key mediators, such as RAD51, CDNPC, and P300. RTK, receptor tyrosine kinase; CKR, chemokine receptor; GPCR, G protein-coupled receptor; IRS-1, insulin receptor substrate 1; PI3K, phosphatidylinositol 3-kinase; JAK1, Janus kinase 1; PIP3, phosphatidylinositol (3,4,5)-trisphosphate; PDK1, pyruvate dehydrogenase lipoamide kinase isozyme 1; TSC, tuberous sclerosis complex; mTORC1, mammalian target of rapamycin complex 1; MDM2, mouse double minute 2 homolog; BAD, BCL2 associated agonist of cell death; GSK3, glycogen synthase kinase-3; CDK2, cyclin-dependent kinase 2; CDNPC, centromere protein C.
Paper: PTEN Alterations and Their Role in Cancer Management: Are We Making Headway on Precision Medicine?. Nicola Fusco, et al. Genes (Basel). 2020 Jul;11(7):719. PMC7397204, F2
Pathway figure: PI3K/Akt/mTOR signaling and its interaction with PTEN
